RPL1B (SGD:S000003103)
GO-CAM causal activity model. Organism: Saccharomyces cerevisiae S288C.

Annotated activities:
- RPL1B acts in ribosomal large subunit export from nucleus [mutant phenotype: PMID 31439809]
- RPL1B acts in cytoplasmic translation [curator inference: PMID 11983894]
- RPL1B has structural constituent of ribosome [curator inference: PMID 11983894]
Other statements:
- RPL1B (part of cytosolic large ribosomal subunit) [direct assay: PMID 11983894]